Reaction: Tryptophan + Dimethylallyl diphosphate <=> Dimethylallyltryptophan + Diphosphate
KEGG reaction R02943

Equation:
Tryptophan + Dimethylallyl diphosphate <=> Dimethylallyltryptophan + Diphosphate

Compounds:
- Diphosphate (C00013, H4P2O7)
- Dimethylallyl diphosphate (C00235, C5H12O7P2)
- Tryptophan (C00806, C11H12N2O2)
- Dimethylallyltryptophan (C06067, C16H20N2O2)

Substrate-product pairs:
- Tryptophan / Dimethylallyltryptophan (RC00209)

Enzymes:
- 4-dimethylallyltryptophan synthase (EC 2.5.1.34)
